# KRIT1
Organism: Homo sapiens
Identifier: O00522
Protein name: Krev interaction trapped protein 1

Regulation collected from pathway and interaction resources:
- RAP1A (Ras-related protein Rap-1A) activates KRIT1 [HPRD, KEGG; PMID 9285558]
- Signalling regulators without a cited paper, each activates KRIT1: TERF2IP [KEGG]
- Binding partners, no direction known: CAMK2B [Cui2007, Wang]; CCM2 [HINT, InnateDB, IntAct, KEGG, Lit-BM-17, SPIKE; PMID 17657516, 23007647, 25525273, 25910212, 27027284, 33961781, 16037064, 25814554]; HEG1 [HINT, IntAct, KEGG, Lit-BM-17; PMID 23007647, 23814056, 33961781]; ITGB1BP1 [HINT, HPRD, IntAct, Lit-BM-17; PMID 11741838, 11854171, 23317506, 23695561, 25910212, 33961781, 25814554]; NOS3 [Cui2007, Wang]; SNX17 [HINT, LMPID; PMID 25059659]

Intercellular roles and location: ecm, extracellular, intracellular, intracellular intercellular related, plasma membrane